# bestrophin
Organism: Homo sapiens
Source: Almen2009, functional category of intercellular communication
Parent category: transporter

Members (3):
BEST2, BEST3, BEST4